Cysteine and methionine metabolism

ModelSEED model template for Gram-negative bacteria, version 7. Each reaction is followed by the functional roles that bring it into a model.

S-Adenosyl-L-methionine <=> H+ + 5-Methylthioadenosine + 1-Aminocyclopropane-1-carboxylate (rxn00128; conditional)
H2O + 5-Methylthioadenosine <=> Adenine + 5-Methylthio-D-ribose (rxn01021; conditional)
  requires: S-adenosylhomocysteine nucleosidase (EC 3.2.2.9) AND 5'-methylthioadenosine nucleosidase (EC 3.2.2.16)
ATP + 5-Methylthio-D-ribose => ADP + H+ + methylthioribose-1-phosphate (rxn02894; conditional)
  requires: 5-methylthioribose kinase (EC 2.7.1.100)
methylthioribose-1-phosphate <=> methylthioribulose-1-phosphate (rxn03057; conditional)
  requires: Methylthioribose-1-phosphate isomerase (EC 5.3.1.23) OR S-methyl-5-thioribose-1-phosphate isomerase (EC 5.3.1.23)
methylthioribulose-1-phosphate => H2O + 2,3-diketo5-methylthio-1-phosphopentane (rxn05104; conditional)
  requires: Methylthioribulose-1-phosphate dehydratase (EC 4.2.1.109)
2,3-diketo5-methylthio-1-phosphopentane <=> 2-Hydroxy-3-keto-5-methylthiopentenyl-1-phosphate (rxn05105; conditional)
  requires: 2,3-diketo-5-methylthiopentyl-1-phosphate enolase OR 2,3-diketo-5-methylthiopentyl-1-phosphate enolase-phosphatase (EC 3.1.3.77) OR 2,3-diketo-5-methylthiopentyl-1-phosphate enolase (EC 5.3.2.5)
H2O + 2-Hydroxy-3-keto-5-methylthiopentenyl-1-phosphate => Phosphate + 1,2-dihydroxy-3-keto-5-methylthiopentene (rxn05106; conditional)
  requires: 2,3-diketo-5-methylthiopentyl-1-phosphate enolase-phosphatase (EC 3.1.3.77) OR 2-hydroxy-3-keto-5-methylthiopentenyl-1-phosphate phosphatase OR 2-hydroxy-3-keto-5-methylthiopentenyl-1-phosphate phosphatase (EC 3.1.3.87)
O2 + 1,2-dihydroxy-3-keto-5-methylthiopentene => Formate + H+ + CO + 3-Methylthiopropionate (rxn05091; conditional)
H2O + S-Adenosyl-homocysteine => Homocysteine + Adenosine (rxn00141; conditional)
  requires: Adenosylhomocysteinase (EC 3.3.1.1)
S-Adenosyl-L-methionine + Homocysteine => S-Adenosyl-homocysteine + L-Methionine + H+ (rxn00452; conditional)
  requires: Homocysteine S-methyltransferase (EC 2.1.1.10)
H2O + ATP + L-Methionine => Phosphate + PPi + S-Adenosyl-L-methionine + H+ (rxn00126; conditional)
  requires: Archaeal S-adenosylmethionine synthetase (EC 2.5.1.6) OR S-adenosylmethionine synthetase (EC 2.5.1.6) OR S-adenosylmethionine synthetase, archaeal (EC 2.5.1.6)
H2O + S-Adenosyl-homocysteine <=> Adenine + S-Ribosylhomocysteine (rxn00143; conditional)
  requires: S-adenosylhomocysteine nucleosidase (EC 3.2.2.9)
S-Ribosylhomocysteine => Homocysteine + N-(3-Oxododecanoyl)homoserine lactone (rxn14169; conditional)
  requires: S-ribosylhomocysteine lyase (EC 4.4.1.21)
Homocysteine + 5-Methyltetrahydrofolate <=> L-Methionine + Tetrahydrofolate (rxn00693; conditional)
  requires: 5-methyltetrahydrofolate--homocysteine methyltransferase (EC 2.1.1.13) OR Methionine synthase activation domain (EC 2.1.1.13) OR (5-methyltetrahydrofolate--homocysteine methyltransferase (EC 2.1.1.13), C-terminal domain AND 5-methyltetrahydrofolate--homocysteine methyltransferase (EC 2.1.1.13), N-terminal domain)
H2O + O2 + L-Methionine => NH3 + H2O2 + 4-methylthio 2-oxobutyrate (rxn00450; conditional)
L-Glutamate + 4-methylthio 2-oxobutyrate <=> 2-Oxoglutarate + L-Methionine (rxn05108; conditional)
  requires: Glutamine-dependent 2-keto-4-methylthiobutyrate transaminase
H2O + L-Methionine <=> NH3 + 2-Oxobutyrate + MTTL (rxn00456; conditional)
  requires: Methionine gamma-lyase (EC 4.4.1.11)
Acetyl-CoA + L-Serine => CoA + O-Acetyl-L-serine (rxn00423; conditional)
  requires: Serine acetyltransferase (EC 2.3.1.30)
H2S + O-Acetyl-L-serine => Acetate + L-Cysteine (rxn00649; conditional)
  requires: Cysteine synthase (EC 2.5.1.47) OR Cysteine synthase B (EC 2.5.1.47)
H2O + L-Cysteine => NH3 + Pyruvate + H+ + H2S (rxn00566; conditional)
  requires: Cystathionine gamma-lyase (EC 4.4.1.1) OR cysteine-S-conjugate beta-lyase (EC 4.4.1.13)
Sulfite + L-Cysteine <=> H+ + H2S + L-Cysteate (rxn00651; conditional)
2-Oxoglutarate + L-Cysteine <=> L-Glutamate + Mercaptopyruvate (rxn00647; conditional)
  requires: Aspartate aminotransferase (EC 2.6.1.1)
NAD + 3-Mercaptolactate <=> NADH + H+ + Mercaptopyruvate (rxn02228; conditional)
L-Serine <=> H2O + Dehydroalanine (rxn00426; conditional)
H+ + 3-Sulfinoalanine <=> L-Alanine + Sulfur dioxide (rxn00624; conditional)
  requires: L-aspartate-beta-decarboxylase AND L-aspartate beta-decarboxylase (EC 4.1.1.12)
2 GSH + L-Cystine <=> 2 L-Cysteine + Oxidized glutathione (rxn00826; conditional)
L-Cysteine <=> D-Cysteine (rxn00652; conditional)
2 GSH + Homocystine <=> Oxidized glutathione + 2 Homocysteine (rxn00956; conditional)
Homocysteine + 5-Methyltetrahydropteroyltri-L-glutamate <=> L-Methionine + Tetrahydropteroyltri-L-glutamate (rxn03052; conditional)
  requires: 5-methyltetrahydropteroyltriglutamate--homocysteine methyltransferase (EC 2.1.1.14)
H2O + L-Methionine + trdox <=> L-Methionine S-oxide + trdrd (rxn06077; conditional)
  requires: Peptide methionine sulfoxide reductase MsrA (EC 1.8.4.11) OR Peptide-methionine (S)-S-oxide reductase MsrA (EC 1.8.4.11) OR Free methionine-(R)-sulfoxide reductase, contains GAF domain
H2S2O3 + O-Acetyl-L-homoserine + trdrd => Acetate + H+ + Sulfite + Homocysteine + trdox (rxn06078; conditional)
  requires: O-acetylhomoserine sulfhydrylase (EC 2.5.1.49)
Acetyl-CoA + L-Homoserine => CoA + O-Acetyl-L-homoserine (rxn01303; conditional)
  requires: Homoserine O-acetyltransferase (EC 2.3.1.31)
H2S + O-Acetyl-L-homoserine => Acetate + Homocysteine (rxn00952; conditional)
  requires: O-acetylhomoserine sulfhydrylase (EC 2.5.1.49)
Succinyl-CoA + L-Homoserine => CoA + O-Succinyl-L-homoserine (rxn01304; conditional)
  requires: Homoserine O-succinyltransferase (EC 2.3.1.46)
H2O + O-Succinyl-L-homoserine => NH3 + Succinate + H+ + 2-Oxobutyrate (rxn00740; conditional)
  requires: Cystathionine gamma-synthase (EC 2.5.1.48)
H2O + L-Cystine <=> NH3 + Pyruvate + Thiocysteine (rxn01735; conditional)
H2O + D-Cysteine <=> NH3 + Pyruvate + H+ + H2S (rxn01365; conditional)
  requires: D-cysteine desulfhydrase (EC 4.4.1.15)
H2O + NAD + 3-Sulfinoalanine <=> NADH + NH3 + H+ + 3-Sulfinopyruvate (rxn01905; conditional)
2-Oxoglutarate + 3-Sulfinoalanine <=> L-Glutamate + 3-Sulfinopyruvate (rxn01906; conditional)
2-Oxoglutarate + L-Cysteate <=> L-Glutamate + 3-Sulfopyruvate (rxn01757; conditional)
  requires: Aspartate aminotransferase (EC 2.6.1.1)
NAD + (S)-3-Sulfolactate <=> NADH + H+ + 3-Sulfopyruvate (rxn03963; conditional)
NADP + (2R)-3-Sulfolactate <=> NADPH + H+ + 3-Sulfopyruvate (rxn04935; conditional)
3-Sulfolactate <=> Pyruvate + Sulfite (rxn07449; conditional)
Sulfite + Mercaptopyruvate <=> Pyruvate + H2S2O3 (rxn02229; conditional)
H2O + L-Cysteate <=> NH3 + Pyruvate + Sulfite (rxn07450; conditional)
Phosphate + 5-Methylthioadenosine <=> Adenine + methylthioribose-1-phosphate (rxn01022; conditional)
  requires: 5'-methylthioadenosine phosphorylase (EC 2.4.2.28)
H2S2O3 + O-Acetyl-L-serine <=> Acetate + H+ + S-sulfocysteine (rxn02246; conditional)
  requires: Cysteine synthase B (EC 2.5.1.47)
L-Cysteine + O-Acetyl-L-homoserine <=> Acetate + H+ + Cystathionine (rxn02302; conditional)
  requires: Cystathionine gamma-synthase (EC 2.5.1.48)
O2 + L-Ascorbate + 1-Aminocyclopropane-1-carboxylate => 2 H2O + CO2 + HCN + Dehydroascorbate + Ethylene (rxn04992; conditional)
H+ + H2S + phosphoserine => Phosphate + L-Cysteine (rxn05035; conditional)
L-Cysteine + O-Succinyl-L-homoserine => Succinate + H+ + L-Cystathionine (rxn15395; conditional)
  requires: Cystathionine gamma-synthase (EC 2.5.1.48) OR O-succinylhomoserine sulfhydrylase (EC 2.5.1.48)
O2 + 1,2-dihydroxy-3-keto-5-methylthiopentene => Formate + 2 H+ + 4-methylthio 2-oxobutyrate (rxn05092; conditional)
  requires: 1,2-dihydroxy-3-keto-5-methylthiopentene dioxygenase (EC 1.13.11.54) OR acireductone dioxygenase [iron(II)-requiring] (EC 1.13.11.54)
H2O + 2,3-diketo5-methylthio-1-phosphopentane => Phosphate + 1,2-dihydroxy-3-keto-5-methylthiopentene (rxn05107; conditional)
  requires: 2,3-diketo-5-methylthiopentyl-1-phosphate enolase-phosphatase (EC 3.1.3.77)
H2S + O-Succinyl-L-homoserine => Succinate + Homocysteine (rxn05957; conditional)
  requires: Cystathionine gamma-synthase (EC 2.5.1.48) OR O-succinylhomoserine sulfhydrylase (EC 2.5.1.48)
L-Cysteine + O-Acetyl-L-homoserine => Acetate + H+ + L-Cystathionine (rxn28338; conditional)
  requires: Cystathionine gamma-synthase (EC 2.5.1.48)